LPS lipid A biosynthesis in Francisella tularensis subsp. holarctica (strain LVS)

Class: Bacterial outer membrane biogenesis

Member: Bifunctional protein GlmU, gene glmU (FTL_0453), UniProt Q2A4X7, EC 2.7.7.23, 2.3.1.157
  alpha-D-glucosamine 1-phosphate + acetyl-CoA = N-acetyl-alpha-D-glucosamine 1-phosphate + CoA + H(+) [RHEA:13725]
  N-acetyl-alpha-D-glucosamine 1-phosphate + UTP + H(+) = UDP-N-acetyl-alpha-D-glucosamine + diphosphate [RHEA:13509]
  Cofactors: Mg(2+)
  Location: Cytoplasm
  Evidence for the pathway: by sequence model
Member: Lipid-A-disaccharide synthase, gene lpxB (FTL_0540), UniProt Q2A4P3, EC 2.4.1.182
  a lipid X + a UDP-2-N,3-O-bis[(3R)-3-hydroxyacyl]-alpha-D-glucosamine = a lipid A disaccharide + UDP + H(+) [RHEA:67828]
  Function: Condensation of UDP-2,3-diacylglucosamine and 2,3-diacylglucosamine-1-phosphate to form lipid A disaccharide, a precursor of lipid A, a phosphorylated glycolipid that anchors the lipopolysaccharide to the outer membrane of the cell.
  Evidence for the pathway: by sequence model
Member: UDP-3-O-acylglucosamine N-acyltransferase 1, gene lpxD1 (FTL_0196), UniProt Q2A5L0, EC 2.3.1.191
  a UDP-3-O-[(3R)-3-hydroxyacyl]-alpha-D-glucosamine + a (3R)-hydroxyacyl-[ACP] = a UDP-2-N,3-O-bis[(3R)-3-hydroxyacyl]-alpha-D-glucosamine + holo-[ACP] + H(+) [RHEA:53836]
  Function: Catalyzes the N-acylation of UDP-3-O-acylglucosamine using 3-hydroxyacyl-ACP as the acyl donor. Is involved in the biosynthesis of lipid A, a phosphorylated glycolipid that anchors the lipopolysaccharide to the outer membrane of the cell.
  Evidence for the pathway: by sequence model
Member: UDP-3-O-acylglucosamine N-acyltransferase 2, gene lpxD2 (FTL_0537), UniProt Q2A4P6, EC 2.3.1.191
  a UDP-3-O-[(3R)-3-hydroxyacyl]-alpha-D-glucosamine + a (3R)-hydroxyacyl-[ACP] = a UDP-2-N,3-O-bis[(3R)-3-hydroxyacyl]-alpha-D-glucosamine + holo-[ACP] + H(+) [RHEA:53836]
  Evidence for the pathway: by sequence model
